Organism: Mycobacterium bovis (strain BCG / Pasteur 1173P2)

Sub-pathway: N-acetyl-alpha-D-glucosamine 1-phosphate from alpha-D-glucosamine 6-phosphate (route II)
Step 2 of 2: Bifunctional protein GlmU, gene glmU (BCG_1075c), UniProt A1KHF6, EC 2.7.7.23, 2.3.1.157
  alpha-D-glucosamine 1-phosphate + acetyl-CoA = N-acetyl-alpha-D-glucosamine 1-phosphate + CoA + H(+) [RHEA:13725]
  N-acetyl-alpha-D-glucosamine 1-phosphate + UTP + H(+) = UDP-N-acetyl-alpha-D-glucosamine + diphosphate [RHEA:13509]
  Cofactors: Mg(2+)
  Location: Cytoplasm
  Function: Catalyzes the last two sequential reactions in the de novo biosynthetic pathway for UDP-N-acetylglucosamine (UDP-GlcNAc). The C-terminal domain catalyzes the transfer of acetyl group from acetyl coenzyme A to glucosamine-1-phosphate (GlcN-1-P) to produce N-acetylglucosamine-1-phosphate (GlcNAc-1-P), which is converted into UDP-GlcNAc by the transfer of uridine 5-monophosphate (from uridine 5-triphosphate), a reaction catalyzed by the N-terminal domain.
  Evidence for the pathway: by sequence model

Sub-pathway: UDP-N-acetyl-alpha-D-glucosamine from N-acetyl-alpha-D-glucosamine 1-phosphate
Step 1 of 1: Bifunctional protein GlmU, gene glmU (BCG_1075c), UniProt A1KHF6, EC 2.7.7.23, 2.3.1.157
  alpha-D-glucosamine 1-phosphate + acetyl-CoA = N-acetyl-alpha-D-glucosamine 1-phosphate + CoA + H(+) [RHEA:13725]
  N-acetyl-alpha-D-glucosamine 1-phosphate + UTP + H(+) = UDP-N-acetyl-alpha-D-glucosamine + diphosphate [RHEA:13509]
  Cofactors: Mg(2+)
  Location: Cytoplasm
  Function: Catalyzes the last two sequential reactions in the de novo biosynthetic pathway for UDP-N-acetylglucosamine (UDP-GlcNAc). The C-terminal domain catalyzes the transfer of acetyl group from acetyl coenzyme A to glucosamine-1-phosphate (GlcN-1-P) to produce N-acetylglucosamine-1-phosphate (GlcNAc-1-P), which is converted into UDP-GlcNAc by the transfer of uridine 5-monophosphate (from uridine 5-triphosphate), a reaction catalyzed by the N-terminal domain.
  Evidence for the pathway: by sequence model

Pathway: UDP-N-acetyl-alpha-D-glucosamine biosynthesis (nucleotide-sugar biosynthesis) in Mycobacterium bovis (strain BCG / Pasteur 1173P2).
